MIBiG BGC0000198: arenimycin A

Organism: Salinispora arenicola CNB527 (NCBI taxon 1137250)
Biosynthetic class: PKS, Type II; saccharide, hybrid/tailoring
Locus: NZ_AZXI01000002.1, positions 3084-41108
Annotation: completeness complete, quality questionable.

Compounds
- arenimycin A: C33H33NO14, 667.1901 Da; SMILES CC1=CC2=C(C(O)=C1C(OC)=O)[C@]3(C(C4=CC5=C(C(O)=C4C([C@]3(CC2)OC)=O)C(C=C(C5=O)N[C@@H]6[C@@H]([C@H]([C@H]([C@@H](O6)C)O)O)OC)=O)=O)O; bioactivity: antibacterial, cytotoxic

Genes, in cluster order
- rfbA (B033_RS0101505, WP_029025939.1): glucose-1-phosphate thymidylyltransferase. role: precursor biosynthesis; domains NTP_transf_3; EC 2.7.7.24
- B033_RS27985 (WP_051422523.1): dTDP-4-dehydrorhamnose 3,5-epimerase family protein. predicted role: biosynthetic, additional; domains dTDP_sugar_isom
- B033_RS0101515 (WP_196237056.1): MarR family winged helix-turn-helix transcriptional regulator. predicted role: regulatory
- B033_RS0101520 (WP_029025941.1): ABC transporter. role: transport
- B033_RS0101525 (WP_029025942.1): ABC transporter permease. role: transport
- B033_RS0101530 (WP_051422525.1): class I SAM-dependent methyltransferase. predicted role: biosynthetic, additional; EC 2.1.-.-
- B033_RS0101535 (WP_029025944.1): DegT/DnrJ/EryC1/StrS family aminotransferase. predicted role: biosynthetic, additional; domain order Aminotran_5; EC 2.6.1.-
- rfbH (B033_RS27990, WP_051422526.1): lipopolysaccharide biosynthesis protein RfbH. predicted role: biosynthetic, additional; domains DegT_DnrJ_EryC1
- B033_RS0101545 (WP_155254773.1): hypothetical protein. predicted role: biosynthetic, additional
- B033_RS27995 (WP_042941991.1): hypothetical protein
- B033_RS0101555 (WP_029025946.1): activator-dependent family glycosyltransferase. predicted role: biosynthetic, additional; domains MGT
- B033_RS28000 (WP_051422528.1): M20/M25/M40 family metallo-hydrolase. predicted role: biosynthetic, additional
- B033_RS0101565 (WP_029025947.1): DUF6176 family protein
- B033_RS28005 (WP_051422530.1): cytochrome P450. predicted role: biosynthetic, additional; domains p450
- B033_RS0101575 (WP_042941996.1): PIG-L deacetylase family protein. predicted role: biosynthetic, additional; domains PIG-L
- B033_RS28010 (WP_051422532.1): DUF1205 domain-containing protein. predicted role: biosynthetic, additional; domains MGT
- B033_RS0101585 (WP_029025949.1): aldo/keto reductase. predicted role: biosynthetic, additional
- B033_RS32390 (WP_196237057.1): methyltransferase. predicted role: biosynthetic, additional
- B033_RS28015 (WP_051422534.1): FAD-dependent monooxygenase. predicted role: biosynthetic, additional; domains Pyr_redox_2
- B033_RS28020 (WP_042941974.1): AfsR/SARP family transcriptional regulator. predicted role: regulatory
- B033_RS28025 (WP_042941976.1): TcmI family type II polyketide cyclase. predicted role: biosynthetic, additional
- B033_RS0101610 (WP_029025951.1): hypothetical protein. role: scaffold biosynthesis
- B033_RS0101615 (WP_029025952.1): polyketide cyclase. role: scaffold biosynthesis; domain order Polyketide_cyc2
- B033_RS28030 (WP_155254779.1): antibiotic biosynthesis monooxygenase family protein
- B033_RS32395: hypothetical protein
- B033_RS0101630: hypothetical protein. Derived by automated computational analysis using gene prediction method: GeneMarkS+.
- B033_RS32400: acetyl-CoA carboxylase carboxyl transferase subunit beta
- B033_RS33100: hypothetical protein
- B033_RS28035 (WP_080678870.1): AfsR/SARP family transcriptional regulator. predicted role: regulatory
- B033_RS0101640 (WP_029025954.1): class I SAM-dependent methyltransferase. predicted role: biosynthetic, additional; domain order oMT; EC 2.1.1.-
- B033_RS0101645 (WP_196237058.1): nuclear transport factor 2 family protein
- B033_RS0101650 (WP_029025956.1): DUF1772 domain-containing protein
- B033_RS0101655 (WP_051422536.1): cytochrome P450. predicted role: biosynthetic, additional; domains p450
- B033_RS0101660 (WP_029025958.1): beta-ACP synthase. role: scaffold biosynthesis; domain order PKS_KS(Iterative-KS); EC 2.3.1.-
- B033_RS0101665 (WP_029025959.1): beta-ketoacyl synthase. role: scaffold biosynthesis; domain order PKS_KS(Modular-KS)
- B033_RS0101670 (WP_029025960.1): SDR family NAD(P)-dependent oxidoreductase. predicted role: biosynthetic, additional; domain order PKS_KR
- B033_RS28040 (WP_080678872.1): NDP-hexose 2,3-dehydratase family protein
- B033_RS28045 (WP_051422538.1): Gfo/Idh/MocA family oxidoreductase. predicted role: biosynthetic, additional
- B033_RS0101685 (WP_029025961.1): acyl carrier protein. predicted role: biosynthetic, additional; domain order ACP
- B033_RS0101690 (WP_042941978.1): antibiotic biosynthesis monooxygenase family protein
- rfbB (B033_RS28050, WP_051422540.1): dTDP-glucose 4,6-dehydratase. predicted role: biosynthetic, additional; domain order NAD_binding_4; EC 4.2.1.46
- rfbD (B033_RS0101700, WP_196237059.1): dTDP-4-dehydrorhamnose reductase. predicted role: biosynthetic, additional; domains RmlD_sub_bind; EC 1.1.1.133

References: PMID 24191063, PMID 19927167